Notch homolog 4 (NOTCH4)
Organism: Homo sapiens

Receptors in cell-cell communication lists:
JAG 1/2: listed by Kirouac 2010